Target: ANXA9
Organism: Homo sapiens
Identifier: O76027
Protein name: Annexin A9

Regulation collected from pathway and interaction resources:
AR (Androgen receptor) regulates transcription of ANXA9 [HTRIdb; PMID 20610535]
FOXP3 (Forkhead box protein P3) regulates transcription of ANXA9 [HTRIdb; PMID 20554955]
hsa-miR-186 targets the mRNA of ANXA9 [miRTarBase; PMID 37841425]
Binding partners, no direction known: ARHGEF10L [HPRD, SPIKE; PMID 16169070, 17145710]; NDUFA4L2 [HPRD, SPIKE; PMID 16169070]; PPL [HINT, IntAct; PMID 22841549, 33961781]

Intercellular roles and location: ecm, intracellular, ion channel, receptor, transmembrane, transporter